Organism: Homo sapiens
Source: CollecTRI2
Regulator class: DNA-binding transcription factor
Content: signed links from curated resources and from text mining of abstracts (ExTRI2); counts in brackets are statements of an increase or a decrease

Targets with no sign in the literature, given a positive sign by the database's default rules (1):
- NRCAM (neuronal cell adhesion molecule): ExTRI2; PMID 26163108

Regulator: PRR12 (proline rich 12)
